D-glucitol 6-phosphate (cpd00491) in ModelSEED biochemistry

formula C6H13O9P, charge -2, mass 261.0; SMILES O=P([O-])([O-])OC[C@@H](O)[C@@H](O)[C@H](O)[C@@H](O)CO; InChIKey GACTWZZMVMUKNG-SLPGGIOYSA-L

Synonyms: 6-O-phosphonato-D-glucitol; D-Sorbitol 6-phosphate; D-glucitol 6-phosphate dianion; D-sorbitol 6-phosphate; D-sorbitol-6-phosphate; Sorbitol 6-phosphate; glucitol-6-phosphate; sorbitol 6-phosphate

KEGG C01096; MetaCyc D-SORBITOL-6-P; ChEBI 60084; BiGG sbt6p

Formed in:
- ATP + Sorbitol <=> ADP + H+ + D-glucitol 6-phosphate (rxn02057, EC 2.7.1.1)
- ITP + Sorbitol <=> H+ + IDP + D-glucitol 6-phosphate (rxn02059, EC 2.7.1.1)
- dATP + Sorbitol <=> H+ + dADP + D-glucitol 6-phosphate (rxn02060, EC 2.7.1.1)
- NADPH + H+ + L-Sorbose 1P <=> NADP + D-glucitol 6-phosphate (rxn02313, EC 1.1.1.-)
- Sorbitol + Protein N-pros-phosphohistidine <=> D-glucitol 6-phosphate + Protein histidine (rxn06983, EC 2.7.1.69)
- Phosphoenolpyruvate [inside] + Sorbitol [outside] => Pyruvate [inside] + D-glucitol 6-phosphate [inside] (rxn09242)
- D-Mannitol [inside] + Mani-EIIBC-phosphate [outside] <=> D-glucitol 6-phosphate [outside] + Mani-EIIBC [outside] (rxn11147)
- H+ + L-Sorbose 1P + NADH-P-OR-NOP <=> D-glucitol 6-phosphate + NAD-P-OR-NOP (rxn20698, EC 1.1.1.-)
- NADH + H+ + L-Sorbose 1P <=> NAD + D-glucitol 6-phosphate (rxn37015, EC 1.1.1.-)
- H+ [inside] + Sorbitol [outside] + PTSH-PHOSPHORYLATED [inside] <=> D-glucitol 6-phosphate [inside] + Protein-Histidines [inside] (rxn47348, EC 2.7.1.198)
- Sorbitol [outside] + N(pros)-phospho-L-histidyl-[protein] [inside] <=> D-glucitol 6-phosphate [inside] + L-histidyl-[protein] [inside] (rxn51547)
Consumed in:
- NADP + D-glucitol 6-phosphate <=> NADPH + H+ + D-glucose-6-phosphate (rxn00603, EC 1.1.1.200)
- H2O + D-glucitol 6-phosphate <=> Phosphate + Sorbitol (rxn02058, EC 3.1.3.50)
- NAD + D-glucitol 6-phosphate <=> NADH + H+ + D-fructose-6-phosphate (rxn03886, EC 1.1.1.140)
- NADP + D-glucitol 6-phosphate <=> NADPH + H+ + alpha-D-Glucose 6-phosphate (rxn15070, EC 1.1.1.200)
- NADP + D-glucitol 6-phosphate <=> NADPH + H+ + beta-D-Glucose 6-phosphate (rxn15071, EC 1.1.1.200)
- NAD + D-glucitol 6-phosphate <=> NADH + H+ + beta-D-Fructose 6-phosphate (rxn15354, EC 1.1.1.140)
- NAD + D-glucitol 6-phosphate <=> NADH + H+ + CPD-15709 (rxn45369, EC 1.1.1.140)
- NADP + D-glucitol 6-phosphate <=> NADPH + H+ + Aldohexose 6-phosphate (rxn49325)